# hsa-miR-3659

Organism: Homo sapiens
Source: DIANA-TarBase

Experimentally supported targets (24):
AHR, BTBD7, BTG2, CALCOCO1, CAMSAP2, COG3, EIF3E, EP300, ESCO2, IFI44L, ITPRIP, JMJD1C, MALT1, MED14, MRTFB, MSH3, MTCL2, PCNA, PIERCE2, POLR3G, RAP2C, TRAFD1, VMA21, ZNF507
